Curated chemical-gene interactions, Comparative Toxicogenomics Database
Organism: Homo sapiens

Interactions in context:
- the compound binds to and results in increased activity of HTR1B protein (PMID 9303567)
- the compound binds to and results in increased activity of HTR1D protein (PMID 9303567)

Compound: BRL 15572 (MeSH C108532)
